Reaction: L-glutamate 5-semialdehyde + ADP + NADP(+) + phosphate = H(+) + ATP + NADPH + L-glutamate
Mass and charge balanced.

The same reaction in each source database:
- Rhea: L-glutamate + NADPH + ATP + H(+) = L-glutamate 5-semialdehyde + ADP + phosphate + NADP(+)
- ModelSEED: ATP + NADPH + L-Glutamate + H+ = NADP + ADP + Phosphate + L-Glutamate5-semialdehyde

Names: PROLINE-MULTI.c

Source identifiers: Rhea 33207, ModelSEED rxn20617
MetaNetX MNXR166842
